A KEGG ortholog group

The ortholog described above: adrenomedullin-5
KEGG ortholog K25344
Symbol: ADM5

Genes in model organisms
- Homo sapiens (human): ADM5
